Ortholog: exoribonuclease II
KEGG ortholog K01147
Symbol: rnb
EC: 3.1.13.1

[Functional classification]
- KEGG Orthology (KO) > Brite Hierarchies > Protein families: genetic information processing > Transfer RNA biogenesis
- Enzymes > 3. Hydrolases > 3.1  Acting on ester bonds > 3.1.13  Exoribonucleases producing 5'-phosphomonoesters > 3.1.13.1  exoribonuclease II
- Transfer RNA biogenesis > Prokaryotic type > 3'processing and CCA adding factors > 3'processing factors

[Genes in model organisms]
- Arabidopsis thaliana (thale cress): EMB2730
- Escherichia coli K-12 MG1655: rnb
- Oryza sativa japonica (Japanese rice): 4327498
- Synechocystis sp. PCC 6803: rnb

[Cross-references]
- COG: COG0557
- GO: 0008859

[References]
- Arraiano CM et al. RNase II: the finer details of the Modus operandi of a molecular killer. RNA Biol 7:276-81 (2010) doi:10.4161/rna.7.3.11490
- Cheng ZF and Deutscher MP. Purification and characterization of the Escherichia coli exoribonuclease RNase R. Comparison with RNase II. J Biol Chem 277:21624-9 (2002) doi:10.1074/jbc.M202942200
